Possible Homo sapiens genes, matched automatically to the figure's text: THADA, PTCRA, ACACB, ACACA, MCAT, NMT1

Caption: Biosynthesis scheme for producing two acridone derivatives in Escherichia coli. Dotted arrows represent the metabolic pathways in E. coli. Bold arrows indicate the pathway engineered for the synthesis of the two acridones (dihydroxyacridone (DHA) and N-methylacridone (NMA)). Introduced genes are as follows: ACS, acridone synthase from Ruta graveolens; badA, benzoate CoA ligase from R. palustris; pqsA, anthranilate coenzyme A ligase from P. aeruginosa; NMT, N-methyltransferase from Ruta graveolens; acs, acetyl-CoA synthase, PDH, pyruvate dehydrogenase complex, ackA & pta, acetate kinase A & phosphate acetyltransferase from E. coli; and acc, acetyl-coenzyme A carboxylase from Photorhabdus luminescens
Paper: Synthesis of acridone derivatives via heterologous expression of a plant type III polyketide synthase in Escherichia coli. Gyu-Sik Choi, et al. Microb Cell Fact. 2020;19:73. PMC7085191, Fig. 1
Pathway figure: Biosynthesis scheme for producing two acridone derivatives in Escherichia coli
